TCF3: pathway-derived functional interactions
Reactome functional interaction network. Organism: Homo sapiens.

TCF3 acts on [activation, expression control, inhibition] EP300.
TCF3 acts on and is inhibited (-) by [activation, inhibition, shared input] SMAD3, SMAD4.
TCF3 acts on and is inhibited (-) by [activation, inhibition] HELLS, KLF16, MYCN.
TCF3 is acted on by [activation] CCNH, CDK7, MNAT1.
TCF3 is acted on by [catalysis, same complex, shared input] MAPK11, MAPK14.
TCF3 is acted on by [catalysis] MAPK12.
TCF3 is functionally linked, without direction, to [same complex, shared input] CBFB, MAPKAPK2, MEF2A, MEF2C, MYF5, MYF6, MYOD1, MYOG, RUNX1.
TCF3 is functionally linked, without direction, to [same complex] GATA1, GATA2, GATA3, LDB1, LMO1, LMO2, MYB, TAL1.
TCF3 is functionally linked, without direction, to [same reaction] RARA, RXRA.
TCF3 is functionally linked, without direction, to [shared input] HEY1.
TCF3 is inhibited by (-) [inhibition] SP1.